Trans-D3-cis-D5-dodecenoyl-ACPs (cpd28275) in ModelSEED biochemistry

formula C23H39N2O8PRS, charge -2; SMILES *[NH2+][C@@H](COP(=O)([O-])OCC(C)(C)[C@@H](O)C(=O)NCCC(=O)NCCSC(=O)/C=C/C/C=C\CCCCCC)C(*)=O

Synonyms: O-[S-(2E,5Z-dodecadienoylpantetheine)-4'-phosphoryl]-L-serine residue; a (2E,5Z)-dodeca-3,5-dienoyl-[acp]; a (3E,5Z)-dodeca-3,5-dienoyl-[acp]; a trans-delta2-cis-delta5-dodecenoyl-[acp]; a trans-delta3-cis-delta5-dodecenoyl-[acp]

MetaCyc Trans-D3-cis-D5-dodecenoyl-ACPs; ChEBI 138413; BiGG t3c5ddeceACP

Formed in:
- a 3-hydroxy cis delta5-dodecenoyl-[acp] <=> H2O + H+ + Trans-D3-cis-D5-dodecenoyl-ACPs (rxn26007, EC 4.2.1.59)
- NAD + H+ + Cis-Delta5-dodecenoyl-ACPs <=> NADH + Trans-D3-cis-D5-dodecenoyl-ACPs (rxn46627)
Consumed in:
- NADPH + Trans-D3-cis-D5-dodecenoyl-ACPs <=> NADP + H+ + Cis-Delta5-dodecenoyl-ACPs (rxn26008, EC 1.3.1.10)